MNXR159463: Oxidation of losartan to Losartan-M2 in hepatocytes

Reaction: losartan (MNXM1108372) + H(+) (MNXM1) + O2 (MNXM735438) + NADPH (MNXM738702) = NADP(+) (MNXM5) + Losartan-M2 (MNXM744776) + H2O (WATER)
Mass and charge balanced.

The same reaction in each source database:
- BiGG LSTNM2hr (Oxidation of losartan to Losartan-M2 in hepatocytes): H2O H2O + Nicotinamide adenine dinucleotide phosphate + Losartan-M2 = H+ + Nicotinamide adenine dinucleotide phosphate - reduced + O2 O2 + Losartan
